MNXR121384: reaction in the MetaNetX namespace

Reaction: N-acetyl-tunicaminyl-uracil + UDP + H(+) = UDP-N-acetyltunicamine-uracil(2-) + H2O
Mass and charge balanced.
Compounds:
- N-acetyl-tunicaminyl-uracil (MNXM1100878; metacycM:CPD-19364), C17H25N3O11, charge 0, SMILES CC(=O)N[C@H]1C(O)O[C@H](CC(O)[C@H]2O[C@@H](N3C=CC(=O)NC3=O)[C@H](O)[C@@H]2O)[C@H](O)[C@@H]1O
- UDP (MNXM1102128; chebi:58223), C9H11N2O12P2, charge -3, SMILES O=C1C=CN([C@@H]2O[C@H](COP(=O)([O-])OP(=O)([O-])[O-])[C@@H](O)[C@H]2O)C(=O)N1
- H(+) (MNXM1; mnx:PROTON), H, charge 1, SMILES [H+]
- UDP-N-acetyltunicamine-uracil(2-) (MNXM1100955; chebi:85719), C26H35N5O22P2, charge -2, SMILES CC(=O)N[C@H]1[C@@H](OP(=O)([O-])OP(=O)([O-])OC[C@H]2O[C@@H](N3C=CC(=O)NC3=O)[C@H](O)[C@@H]2O)O[C@H](CC(O)[C@H]2O[C@@H](N3C=CC(=O)NC3=O)[C@H](O)[C@@H]2O)[C@H](O)[C@@H]1O
- H2O (WATER; mnx:WATER), H2O, charge 0, SMILES [H]O[H]
EC numbers: 3.6.1.M1

The same reaction in each source database:
- MetaCyc RXN-18071: UDP-N-acetyl-tunicaminyl-uracil + H2O => N-acetyl-tunicaminyl-uracil + UDP + H+
- ModelSEED rxn44179: H2O + UDP-N-acetyl-tunicaminyl-uracil = UDP + N-acetyl-tunicaminyl-uracil
